ERK cascade ( JAK-STAT pathway and regulation pathway Diagram )
Source: INOH, through Pathway Commons. Organism: Homo sapiens.
Genes (4): MAP2K1, MAP2K2, MAPK1, MAPK3
These relations were computed from reaction records, so a cited paper may support only one of the underlying steps. Where INOH names a whole class, such as kinases, every member is listed, tested or not.

Relations between its molecules:
- MAP2K1 changes the state of MAPK1 [PMID 1330321, 1381507, 3287375, 7559390, 7651428, 7898932 and 983 more]; MAPK3 [PMID 1330321, 1381507, 1835084, 3287375, 7535768, 7559390 and 1109 more].
- MAP2K2 changes the state of MAPK1 [PMID 1330321, 1381507, 3287375, 7559390, 7651428, 7898932 and 154 more]; MAPK3 [PMID 1330321, 1381507, 1835084, 3287375, 7535768, 7559390 and 1099 more].